ST8SIA5 (Homo sapiens): relations recorded in KEGG
Pathway Commons derived these pairs by rule from the database's reactions. Any PMIDs belong to those reactions, and may not test the pair.

ST8SIA5 catalyses a step that follows the step catalysed by ADPRM; ENTPD3.